Pathway figure: IPA-mapped CVD pathway for the 1890 compounds distributed in the top 10 herbs
Paper: In silico Approach for Anti-Thrombosis Drug Discovery: P2Y1R Structure-Based TCMs Screening. Fan Yi, et al. Front Pharmacol. 2016;7:531. PMC5220089, F4
Automatic matches of the figure's words to Homo sapiens gene names (unchecked): TNN, DPEP1, TAOK2, DAP, ZNF675, SRC, HCAR2, PTGS2, NMUR1
